Organism: Paraburkholderia phymatum (strain DSM 17167 / CIP 108236 / LMG 21445 / STM815) (Burkholderia phymatum)

Member: Fructose-1,6-bisphosphatase class 1 1, gene fbp1 (Bphy_0685), UniProt B2JEJ7, EC 3.1.3.11
  beta-D-fructose 1,6-bisphosphate + H2O = beta-D-fructose 6-phosphate + phosphate [RHEA:11064]
  Cofactors: Mg(2+)
  Location: Cytoplasm
  Evidence for the pathway: by sequence model
Member: Fructose-1,6-bisphosphatase class 1 2, gene fbp2 (Bphy_5951), UniProt B2JVN8, EC 3.1.3.11
  beta-D-fructose 1,6-bisphosphate + H2O = beta-D-fructose 6-phosphate + phosphate [RHEA:11064]
  Location: Cytoplasm
  Evidence for the pathway: by sequence model
Member: Fructose-1,6-bisphosphatase class 1 3, gene fbp3 (Bphy_6494), UniProt B2JX47, EC 3.1.3.11
  beta-D-fructose 1,6-bisphosphate + H2O = beta-D-fructose 6-phosphate + phosphate [RHEA:11064]
  Location: Cytoplasm
  Evidence for the pathway: by sequence model
Member: Phosphoenolpyruvate carboxykinase [GTP], gene pckG (Bphy_0030), UniProt B2JJT8, EC 4.1.1.32
  oxaloacetate + GTP = phosphoenolpyruvate + GDP + CO2 [RHEA:10388]
  Cofactors: Mn(2+)
  Location: Cytoplasm
  Function: Catalyzes the conversion of oxaloacetate (OAA) to phosphoenolpyruvate (PEP), the rate-limiting step in the metabolic pathway that produces glucose from lactate and other precursors derived from the citric acid cycle.
  Evidence for the pathway: by sequence model
Member: Glucose-6-phosphate isomerase, gene pgi (Bphy_1019), UniProt B2JGM3, EC 5.3.1.9
  alpha-D-glucose 6-phosphate = beta-D-fructose 6-phosphate [RHEA:11816]
  Location: Cytoplasm
  Function: Catalyzes the reversible isomerization of glucose-6-phosphate to fructose-6-phosphate.
  Evidence for the pathway: by sequence model

Pathway: gluconeogenesis (carbohydrate biosynthesis) in Paraburkholderia phymatum (strain DSM 17167 / CIP 108236 / LMG 21445 / STM815) (Burkholderia phymatum).
